leukocyte cell-derived chemotaxin 2 (LECT2)
Organism: Homo sapiens

Receptors in cell-cell communication lists:
1. ???: listed by Kirouac 2010